MNXR170404: reaction in the MetaNetX namespace

Reaction: a ubiquinone (MNXM1088977) + 2 e(-) (MNXM861) = a ubiquinol (MNXM1088978)
Not balanced or not checked.
Compounds:
- a ubiquinone (MNXM1088977; rheaP:9565)
- e(-) (MNXM861; chebi:10545)
- a ubiquinol (MNXM1088978; rheaP:9566)

The same reaction in each source database:
- Rhea 54984: a ubiquinol = 2 e(-) + a ubiquinone + 2 H(+)
